Gluconeogenesis in Thermus thermophilus (strain ATCC 27634 / DSM 579 / HB8)

Class: Carbohydrate biosynthesis

Member: Phosphoenolpyruvate carboxykinase (ATP), gene pckA (TTHA0278), UniProt Q5SLL5, EC 4.1.1.49
  oxaloacetate + ATP = phosphoenolpyruvate + ADP + CO2 [RHEA:18617]
  Cofactors: Mn(2+)
  Regulation: Allosterically activated by calcium.
  Location: Cytoplasm
  Evidence for the pathway: by sequence model
Member: Glucose-6-phosphate isomerase, gene pgi (TTHA0277), UniProt Q5SLL6, EC 5.3.1.9
  alpha-D-glucose 6-phosphate = beta-D-fructose 6-phosphate [RHEA:11816]
  Location: Cytoplasm
  Evidence for the pathway: by sequence model
Member: Triosephosphate isomerase, gene tpiA (TTHA0947), UniProt Q5SJR1, EC 5.3.1.1
  D-glyceraldehyde 3-phosphate = dihydroxyacetone phosphate [RHEA:18585]
  Location: Cytoplasm
  Evidence for the pathway: by sequence model
